RHEA:31827: (+)-gamma-cadinene synthase

Enzyme classification: EC 4.2.3.92, (+)-gamma-cadinene synthase
Equation: (2E,6E)-farnesyl diphosphate = (+)-gamma-cadinene + diphosphate
Left side:
- (2E,6E)-farnesyl diphosphate [2-trans,6-trans-farnesyl diphosphate(3−)]: CHEBI:175763; formula C15H25O7P2, charge -3; SMILES CC(C)=CCC/C(C)=C/CC/C(C)=C/COP(=O)([O-])OP(=O)([O-])[O-]
Right side:
- (+)-gamma-cadinene [(+)-γ-cadinene]: CHEBI:63205; formula C15H24, charge 0; SMILES C=C1CC[C@@H](C(C)C)[C@@H]2C=C(C)CC[C@@H]12
- diphosphate [diphosphate(3−)]: CHEBI:33019; formula HO7P2, charge -3; SMILES O=P([O-])([O-])OP(=O)([O-])O
Reaction SMILES (left to right): CC(C)=CCC/C(C)=C/CC/C(C)=C/COP(=O)([O-])OP(=O)([O-])[O-]>>[H][C@@]12CCC(C)=C[C@@]1([H])[C@H](C(C)C)CCC2=C.O=P([O-])([O-])OP(=O)([O-])O
Status: approved, chemically balanced.
Cross-references: MetaCyc RXN-8588; KEGG R09892

Enzymes curated in Swiss-Prot (3 proteins, 3 organisms):
- Cucumis melo (Muskmelon): (+)-gamma-cadinene synthase (B2KSJ5; experimental; PMID:18264780)
- Lavandula angustifolia (Lavender): CADS, Tau-cadinol synthase (U3LW50; physiological direction left-to-right; experimental; PMID:24078339)
- Ocimum basilicum (Sweet basil): CDS, Gamma-cadinene synthase (Q5SBP5; experimental; PMID:15516500)

Literature: PMID:18264780, PMID:15516500
